KIAA1462: innate immunity interactions
Curated in InnateDB. Organism: Homo sapiens.

RNF2 (RING1B) physically associates with KIAA1462 (physical association). anti bait coimmunoprecipitation, epithelial cell, prostate gland, PMID 24457600